Possible molecular mechanisms associated with SLE: IRAK1-NF-kappaB pathway
Jieduquyuziyin Prescription Suppresses Inflammatory Activity of MRL/lpr Mice and Their Bone Marrow-Derived Macrophages via Inhibiting Expression of IRAK1-NF-κB Signaling Pathway. Lina Ji, et al. Front Pharmacol. 2020;11:1049. PMC7372094, F11
